# glycerol monoalkyl glycerol tetraether (GMGT) methylase
KEGG ortholog K29199
Symbol: gmm
EC: 2.1.1.-
